Organism: Homo sapiens

Regulation collected from pathway and interaction resources:
- CTCF (Transcriptional repressor CTCF) represses transcription of [this gene product] [TransmiR; PMID 20978187, 23056006]
- ASH1L (Histone-lysine N-methyltransferase ASH1L) induces transcription of [this gene product] [TransmiR; PMID 21856745]
- SNAI1 (Zinc finger protein SNAI1) represses transcription of [this gene product] [TransmiR; PMID 25055044]
- ZEB1 (Zinc finger E-box-binding homeobox 1) represses transcription of [this gene product] [TransmiR; PMID 27270433]

Target: hsa-miR-375-5p
Identifier: MIMAT0037313